Major signalling pathways of DNA sensors
The Central Role and Possible Mechanisms of Bacterial DNAs in Sepsis Development. Zhenxing Cheng, et al. Mediators Inflamm. 2020;2020:7418342. PMC7479481, F2

Major signalling pathways of DNA sensors. TLR-9-MyD88, STING, and AIM2-ASC are the major pathways initiated by DNA sensors. TLR9 preferentially binds bacterial and viral DNAs to trigger NF-κB and IRF7 signaling cascades via MyD88 adaptor and lead to a proinflammatory cytokine response. STING is a common pathway of many DNA sensors to induce IFN and other proinflammatory cytokines. AIM2-ASC induces inflammasome assembly and activation to process IL-1beta and IL-18.

Possible Homo sapiens genes, matched automatically to the figure's text: CGAS, DHX36, DHX9, AIM2, IFI16, RIGI, MYD88, STAT6, IRF3, IRF7, TNF
